Organism: Homo sapiens

Regulation collected from pathway and interaction resources:
EGR1 (Early growth response protein 1) induces transcription of [this gene product] [ExTRI, NTNU.Curated, PAZAR, SIGNOR, TRRUST, DoRothEA confidence A; PMID 22228178, 23121767]
AR (Androgen receptor) regulates transcription of [this gene product] [HTRIdb; PMID 20610535]
HNF1A (Hepatocyte nuclear factor 1-alpha) induces transcription of [this gene product] [ExTRI, NTNU.Curated; PMID 14575719]
MYC (Myc proto-oncogene protein) induces transcription of [this gene product] [DoRothEA-A, HTRI, HTRIdb, RegNetwork, TRED, DoRothEA confidence A; PMID 12695333]
SP1 (Transcription factor Sp1) induces transcription of [this gene product] [ExTRI, TRRUST, DoRothEA confidence D; PMID 23121767]

Intercellular roles and location: intracellular, plasma membrane, receptor, transmembrane, transporter

Target: SLC4A2
Identifier: P04920
Protein name: Anion exchange protein 2